Organism: Xenopus tropicalis

Receptors in cell-cell communication lists:
1. fzd8: listed by ConnectomeDB2025; PMID 18528331
2. lrp6: listed by ConnectomeDB2025; PMID 18528331

Ligand: igfbp4